EC 3.1.1.111: phosphatidylserine sn-1 acylhydrolase

Other names: phosphatidylserine-specific phospholipase A1
Class: Hydrolases (EC 3.-.-.-) > Acting on ester bonds (EC 3.1.-.-) > Carboxylic ester hydrolases (EC 3.1.1.-)
Reaction catalysed:
- a 1,2-diacyl-sn-glycero-3-phospho-L-serine + H2O = a 2-acyl-sn-glycero-3-phospho-L-serine + a fatty acid + H(+)
- a 1-acyl-sn-glycero-3-phospho-L-serine + H2O = sn-glycero-3-phospho-L-serine + a fatty acid + H(+)
Rhea reactions: a 1-acyl-sn-glycero-3-phospho-L-serine + H2O = sn-glycero-3-phospho-L-serine + a fatty acid + H(+) (RHEA:32979); a 1,2-diacyl-sn-glycero-3-phospho-L-serine + H2O = a 2-acyl-sn-glycero-3-phospho-L-serine + a fatty acid + H(+) (RHEA:42212)
Comments:
- The enzyme, which has described from mammals, is specific for phosphatidylserine and 2-lysophosphatidylserine, and does not act on phosphatidylcholine, phosphatidylethanolamine, phosphatidic acid or phosphatidylinositol.
Pathways recorded on its proteins:
- Phospholipid metabolism; phosphatidylinositol metabolism (3)

Swiss-Prot proteins (12 in 6 organisms):
- Bos taurus (Bovine): DDHD1 (O46606), PLA1A (Q5E9H0)
- Caenorhabditis elegans: ipla-1 (G5EEM9)
- Homo sapiens (Human): ABHD16B (Q9H3Z7), DDHD1 (Q8NEL9), PLA1A (Q53H76)
- Mus musculus (Mouse): Abhd16b (Q80YU0), Ddhd1 (Q80YA3), Pla1a (Q8VI78)
- Pongo abelii (Sumatran orangutan) (Pongo pygmaeus abelii): PLA1A (Q5RBQ5)
- Rattus norvegicus (Rat): Abhd16b (Q5XIL6), Pla1a (P97535)
